Caption: Model describing fluffy gene interactions in controlling initiation of development. As described in the text, we have proposed that the activities of two antagonistic signaling pathways determine whether development and secondary metabolism occur (, , ). One pathway requires the product of FluG activity, which is proposed to work as an extracellular signal to activate a sporulation-specific pathway that requires flbB, flbC, flbD, and flbE. When the FadA Gα protein is GTP bound, it regulates downstream effectors to enhance proliferation and repress both sporulation and ST production. The FluG signal causes inactivation of FadA by activating FlbA, which functions as a GTPase-activating protein to turn off the FadA-dependent signaling pathway. This inactivation of FadA then allows both sporulation and ST biosynthesis to occur.
Paper: Asexual Sporulation in Aspergillus nidulans. Thomas H. Adams, et al. Microbiol Mol Biol Rev. 1998 Mar;62(1):35-54. PMC98905, F13
Pathway figure: Model describing fluffy gene interactions in controlling initiation of development
